Automatic matches of the figure's words to Homo sapiens gene names (unchecked): TNF, TNFRSF1A, TNFRSF1B, NFKB1, MAPK1, MAPK3, MAPK11, MAPK12, MAPK13, MAPK14, MAPK8, MAPK9, MAPK10, TGFB1, TGFB2, TGFB3

Caption: Mechanism of action of anti-tumor necrosis factor (Anti-TNF) agents. Anti-TNF agents selectively bind to TNF-α, inhibiting its interaction with TNFR1 (p55) and thereby preventing the activation of NF-kB, MAPK, and apoptotic pathways. Additionally, they block TNF-α from binding to TNFR2 (p75), leading to a significant increase in Treg cells, which can produce TGF-β, contributing to immune regulation and granuloma formation
Paper: Drug-Induced Sarcoid-like Reactions Associated to Targeted Therapies and Biologic Agents. Federica Andolfi, et al. Diagnostics (Basel). 2025 Jul;15(13). PMC12249406, F3
Pathway figure: Action of anti-tumor necrosis factor (Anti-TNF) agents
